Organism: Mus musculus
Assembly: Heterodimer

Components:
- Per3 (Period circadian protein homolog 3, UniProt O70361), 1 copy
- Cry1 (Cryptochrome-1, UniProt P97784), 1 copy

Evidence: biological system reconstruction evidence based on paralogy evidence used in manual assertion (ECO:0005546)
References: PMID 23887727

Complex: Cry1-Per3 complex
Complex Portal accession: CPX-3217

Gradually accumulates in the nucleus to negatively regulate CLOCK-BMAL (CPX-3225, CPX-3228) -dependent transactivation of genes in a delayed negative feedback mechanism which generates circadian rhythms. Phosphorylation of PER3 by CSNK1D/CSNK1E (Q9DC28/Q9JMK2) effects stability and nuclear localisation of the complex. Phosphorylation of CRY1 Ser-71 stimulates the direct binding of FBXL3 (Q8C4V4), targeting it for ubiquitin-mediated degradation.

Properties: May bind FAD and zinc (see CRY1-PER2 complex, CPX-3209).

Gene Ontology: Cry-Per complex (GO:1990512); circadian regulation of gene expression (GO:0032922); negative regulation of transcription, DNA-templated (GO:0045892); negative regulation of circadian rhythm (GO:0042754)